# Alpha-ketoglutarate-dependent dioxygenase alkB homolog 3 (gene ALKBH3, UniProt Q32L00, BMDBP00680)

Organism: Bos taurus
Type: enzyme
EC: 1.14.11.33, 1.14.11.54
General function: Replication, recombination and repair
Specific function: Dioxygenase that mediates demethylation of DNA and RNA containing 1-methyladenosine (m1A). Repairs alkylated DNA containing 1-methyladenosine (m1A) and 3-methylcytosine (m3C) by oxidative demethylation. Has a strong preference for single-stranded DNA. Able to process alkylated m3C within double-stranded regions via its interaction with ASCC3, which promotes DNA unwinding to generate single-stranded substrate needed for ALKBH3. Also acts on RNA. Demethylates N(1)-methyladenosine (m1A) RNA, an epigenetic internal modification of messenger RNAs (mRNAs) highly enriched within 5'-untranslated regions (UTRs) and in the vicinity of start codons. Requires molecular oxygen, alpha-ketoglutarate and iron.

## Associated metabolites
Iron